Organism: Homo sapiens
Source: OmniPath curated transcription factor targets

Targets, with the resources that list them (3):
- FASLG (Fas ligand): CollecTRI, GOA, SIGNOR; PMID 18288644
- FOXO3 (forkhead box O3): CollecTRI, SIGNOR; PMID 18288644
- FOXO4 (forkhead box O4): CollecTRI, SIGNOR; PMID 18288644

Transcription factor: FOXS1 (forkhead box S1)
